Drug group: Durlobactam
KEGG drug group DG03057

[Class]
* Antibacterial
* DG01479  beta-Lactamase inhibitor

[Members]
* D11591  Durlobactam (USAN/INN)
* D11592  Durlobactam sodium (USAN)
